Organism: Homo sapiens

Steps:

Step 1. Defective ABCB4 does not transport PC from plasma membrane to extracellular region
Multidrug resistance protein 3 (ATP-binding cassette sub-family B member 4, ABCB4 aka MDR3) mediates the ATP-dependent export of organic anions, phospholipids and drugs from hepatocytes into the canalicular lumen in the presence of bile salts, especially the export of phospholipids such as phosphatidylcholine (PC). Biliary phospholipids associate with bile salts and cholesterol in mixed micelles, thereby reducing the detergent activity and cytotoxicity of bile salts and preventing cholesterol crystallisation. Thus, ABCB4 plays a crucial role in bile formation and lipid homeostasis.
Defects in ABCB4 result in a wide spectrum of cholestasis phenotypes, from progressive familial intrahepatic cholestasis 3 (PFIC3; MIM:602347), intrahepatic cholestasis of pregnancy 3 (ICP3; MIM:614972) to gallbladder disease 1 (GBD1; MIM:600803). Mutations causing PFIC3 include R957*, Y403H and V571Dfs*16 (de Vree et al. 1998, Degiorgio et al. 2007, Jacquemin et al. 1999). Mutations causing ICP3 include A546D, R144* and R590Q (Dixon et al. 2000, Bacq et al. 2009, Ziol et al. 2008). Mutations causing GBD1 include T175V, P1161S and R545G (Rosmorduc et al. 2001, Ziol et al. 2008).
Failed reaction: it does not take place, and no products form. Normal inputs: PC [plasma membrane] + H2O [cytosol] + ATP [cytosol]
Defective catalyst: ABCB4 mutants [plasma membrane], lacking its normal phospholipid transfer activity
Where:
  PC = 1,2-diacyl-sn-glycero-3-phosphocholine
  ABCB4 mutants = any of ABCB4 A546D, ABCB4 P1161S, ABCB4 R144*, ABCB4 R545G, ABCB4 R590Q, ABCB4 R957*, ABCB4 T175V, ABCB4 V571Dfs*16, ABCB4 Y403H
  ABCB4 V571Dfs*16: with Replacement of residues 571 to 585 by DRQLWIRPEKAGPPL
PMID: 17726488, 11313316, 9419367, 10767346, 18482588, 19584064, 9923886

Genes (1): ABCB4

Pathway: Defective ABCB4 causes PFIC3, ICP3 and GBD1
Reactome R-HSA-5678771

Part of: ABC transporter disorders

Multidrug resistance protein 3 (ATP-binding cassette sub-family B member 4, ABCB4 aka MDR3) mediates the ATP-dependent export of organic anions, phospholipids and drugs from hepatocytes into the canalicular lumen in the presence of bile salts, especially the export of phospholipids such as phosphatidylcholine (PC). Biliary phospholipids associate with bile salts and cholesterol in mixed micelles, thereby reducing the detergent activity and cytotoxicity of bile salts and preventing cholesterol crystallisation. Thus, ABCB4 plays a crucial role in bile formation and lipid homeostasis. Defects in ABCB4 result in a wide spectrum of cholestasis phenotypes, from progressive familial intrahepatic cholestasis 3 (PFIC3; MIM:602347) and intrahepatic cholestasis of pregnancy 3 (ICP3; MIM:614972) to gallbladder disease 1 (GBD1; MIM:600803) (Jacquemin et al. 2001, Davit-Spraul et al. 2010, Jacquemin 2012). In PFIC3, the biliary phospholipid level is substantially decreased despite the presence of bile acids. Cholestasis may be caused by the toxicity of detergent bile salts that are not associated with phospholipids, leading to bile canaliculus and biliary epithelium damage. ICP3 is a reversible form of cholestasis in the third trimester of pregnancy and quickly disappears after childbearing. GBD1 is one of the major digestive diseases. Gallstones composed of cholesterol (cholelithiasis) are the common manifestations of GBD1 in western countries. Most people with gallstones remain asymptomatic throughout their lifetimes but approximately 10-50% of individuals eventually develop symptoms.
PMID: 20422496, 11313315, 23141890